A human disease entry

Genes:
(DKCX) DKC1 (dyskerin pseudouridine synthase 1)
(DKCA1) TERC (telomerase RNA component)
(DKCA2/B4) TERT (telomerase reverse transcriptase)
(DKCA3/A5) TINF2 (TERF1 interacting nuclear factor 2)
(DKCA4/B5) RTEL1 (regulator of telomere elongation helicase 1)
(DKCA6/B7) ACD (ACD shelterin complex subunit and telomerase recruitment factor)
(DKCB1) NOP10 (NOP10 ribonucleoprotein)
(DKCB2) NHP2 (NHP2 ribonucleoprotein)
(DKCB3) WRAP53 (WD repeat containing antisense to TP53)
(DKCB6) PARN (poly(A)-specific ribonuclease)
(DKCB8) DCLRE1B (DNA cross-link repair 1B)
(DKCD) TYMS (thymidylate synthetase)

Pathways:
Ribosome biogenesis in eukaryotes (hsa03008)

Networks:
Double-strand break repair (nt06506)
Telomere length regulation (nt06510)

This disease is Dyskeratosis congenita.
KEGG disease H00507
Category: Ribosomopathy

Dyskeratosis congenita (DC) is a severe inherited bone marrow failure syndrome with associated cutaneous and noncutaneous abnormalities. In most cases, the inheritance pattern is X-linked recessive, while autosomal dominant and autosomal recessive forms have been reported. Remarkably, all causative gene mutations identified to date share a link to telomere/telomerase biology. Moreover, dyskeratosis congenita is linked to defective ribosome biogenesis.

Subgroups:
X-linked dyskeratosis congenita (DKCX)
Autosomal dominant dyskeratosis congenita (DKCA)
Autosomal recessive dyskeratosis congenita (DKCB)
Digenic dyskeratosis congenita (DKCD)
Revesz syndrome

Classification:
Human diseases in ICD-11 classification > 03 Diseases of the blood or blood-forming organs > Anaemias or other erythrocyte disorders > 3A70  Aplastic anaemia
Pathway-based classification of diseases > Replication, repair and transcription > nt06510  Telomere length regulation
Pathway-based classification of diseases > Replication, repair and transcription > nt06506  Double-strand break repair

Cross-references:
ICD-11: 3A70.0
MeSH: D019871
OMIM: 305000 127550 613989 613990 615190 616553 224230 613987 613988 616353 620133 620040

References:
Kirwan M and Dokal I. Dyskeratosis congenita: a genetic disorder of many faces. Clin Genet 73:103-12 (2008) doi:10.1111/j.1399-0004.2007.00923.x
Heiss NS et al. X-linked dyskeratosis congenita is caused by mutations in a highly conserved gene with putative nucleolar functions. Nat Genet 19:32-8 (1998) PMID:9590285 [DKCX]
Vulliamy T et al. The RNA component of telomerase is mutated in autosomal dominant dyskeratosis congenita. Nature 413:432-5 (2001) PMID:11574891 [DKCA1]
Basel-Vanagaite L et al. Expanding the clinical phenotype of autosomal dominant dyskeratosis congenita caused by TERT mutations. Haematologica 93:943-4 (2008) PMID:18460650 [DKCA2]
Sasa GS et al. Three novel truncating TINF2 mutations causing severe dyskeratosis congenita in early childhood. Clin Genet 81:470-8 (2012) PMID:21477109 [DKCA3 DKCA5]
Ballew BJ et al. Germline mutations of regulator of telomere elongation helicase 1, RTEL1, in Dyskeratosis congenita. Hum Genet 132:473-80 (2013) PMID:23329068 [DKCA4 DKCB5]
Guo Y et al. Inherited bone marrow failure associated with germline mutation of ACD, the gene encoding telomere protein TPP1. Blood 124:2767-74 (2014) PMID:25205116 [DKCA6]
Walne AJ et al. Genetic heterogeneity in autosomal recessive dyskeratosis congenita with one subtype due to mutations in the telomerase-associated protein NOP10. Hum Mol Genet 16:1619-29 (2007) PMID:17507419 [DKCB1]
Vulliamy T et al. Mutations in the telomerase component NHP2 cause the premature ageing syndrome dyskeratosis congenita. Proc Natl Acad Sci U S A 105:8073-8 (2008) PMID:18523010 [DKCB2]
Zhong F et al. Disruption of telomerase trafficking by TCAB1 mutation causes dyskeratosis congenita. Genes Dev 25:11-6 (2011) PMID:21205863 [DKCB3]
Marrone A et al. Telomerase reverse-transcriptase homozygous mutations in autosomal recessive dyskeratosis congenita and Hoyeraal-Hreidarsson syndrome. Blood 110:4198-205 (2007) PMID:17785587 [DKCB4]
Dhanraj S et al. Bone marrow failure and developmental delay caused by mutations in poly(A)-specific ribonuclease (PARN). J Med Genet 52:738-48 (2015) PMID:26342108 [DKCB6]
Kocak H et al. Hoyeraal-Hreidarsson syndrome caused by a germline mutation in the TEL patch of the telomere protein TPP1. Genes Dev 28:2090-102 (2014) PMID:25233904 [DKCB7]
Kermasson L et al. Inherited human Apollo deficiency causes severe bone marrow failure and developmental defects. Blood 139:2427-2440 (2022) PMID:35007328 [DKCB8]
Tummala H et al. Germline thymidylate synthase deficiency impacts nucleotide metabolism and causes dyskeratosis congenita. Am J Hum Genet 109:1472-1483 (2022) PMID:35931051 [DKCD]
